Relations of Homo sapiens PHLPP1 in Comparative Toxicogenomics Database, through Pathway Commons
Gene-to-gene relations here were derived automatically, often by joining two papers through a shared chemical. They need not mean that one gene acts on the other.

PHLPP1 changes the state of AKT1 [PMID 15808505, 17386267, 34182063]; CASP3 [PMID 34182063]; MTOR [PMID 34182063].
PHLPP1 controls expression of BAX [PMID 34182063]; BCL2 [PMID 34182063].
PHLPP1 has its expression controlled by MIR190A [PMID 21750348]; PPARA [PMID 19710929]; PPARG [PMID 16197558]; TGFB1 [PMID 30165855].
PHLPP1 has its state changed by AQP7 [PMID 11972053, 32406909]; AQP9 [PMID 11972053, 19341753, 32406909]; AS3MT [PMID 28537708, 32406909]; CTSL [PMID 23968587, 32406909]; GSTO1 [PMID 16930657, 32406909]; PNP [PMID 12928150, 19248796, 32406909]; SLCO1B1 [PMID 16479312, 32406909].
PHLPP1 is affected by 17beta-estradiol [PMID 30165855]; Arsenic Trioxide [PMID 29633893]; CGP 52608 [PMID 28238834]; Copper [PMID 30911355]; FR900359 [PMID 37730182]; aflatoxin B1 [PMID 20106945, 27153756]; arsenite(3-) [PMID 32406909]; benzo[a]pyrene [PMID 19770486, 20064835, 20106945, 21632981, 22228805, 27901495 and 2 more]; benzo[a]pyrene diol epoxide I [PMID 20382639]; benzo[e]pyrene [PMID 30157460]; butanal [PMID 26079696]; cadmium atom [PMID 35301059]; caffeine [PMID 35688186]; chelator [PMID 30911355]; ciglitazone [PMID 16197558]; cisplatin [PMID 27392435]; copper(II) sulfate [PMID 19549813]; cyclosporin A [PMID 20106945, 25562108]; doxorubicin [PMID 29803840]; methapyrilene [PMID 30157460]; pirinixic acid [PMID 19710929]; polychlorobiphenyl [PMID 21334430]; potassium dichromate [PMID 23718831]; rotenone [PMID 34182063]; silicon dioxide [PMID 25351596].
PHLPP1 is affected by sunitinib [PMID 31533062]; valproic acid [PMID 28001369, 29154799].
PHLPP1 is in a complex with G3BP1; MIR190A; RORA.